SH3KBP1: pathway-derived functional interactions
Reactome functional interaction network. Organism: Homo sapiens.

SH3KBP1 acts on [activation, same complex, shared input] EGF, EGFR, HGF, MET.
SH3KBP1 acts on [catalysis, same complex, shared input] RPS27A, UBA52, UBB, UBC.
SH3KBP1 acts on and is acted on by [catalysis, same complex, shared input] BLNK, BTK, CD79A, CD79B, GRB2, IGHD, IGHM, IGHV, IGHV1-2, IGHV1-46, IGHV1-69, IGHV2-5, IGHV2-70, IGHV3-11, IGHV3-13, IGHV3-23, IGHV3-30, IGHV3-33, IGHV3-48, IGHV3-53, IGHV3-7, IGHV3-9, IGHV4-34, IGHV4-39, IGHV4-59, IGHV7-81, IGKC, IGKV1-12, IGKV1-16, IGKV1-17, IGKV1-33, IGKV1-39, IGKV1-5, IGKV1D-12, IGKV1D-16, IGKV2-29, IGKV2-30, IGKV2D-28, IGKV2D-30, IGKV2D-40, IGKV3-11, IGKV3-15, IGKV3-20, IGKV3D-20, IGKV4-1, IGKV5-2, IGLC1, IGLC2, IGLC3, IGLC6, IGLC7, IGLV, IGLV1-40, IGLV1-44, IGLV1-47, IGLV1-51, IGLV2-11, IGLV2-14, IGLV2-23, IGLV2-8, IGLV3-1, IGLV3-19, IGLV3-21, IGLV3-25, IGLV3-27, IGLV6-57, IGLV7-43, NCK1, PLCG2, SOS1, SYK, VAV1.
SH3KBP1 is acted on by [activation, same complex, shared input] CBL.
SH3KBP1 is acted on by [catalysis] FYN, LYN, PTPN3.
SH3KBP1 is functionally linked, without direction, to [same complex, same reaction, shared input] AMPH, SYNJ1.
SH3KBP1 is functionally linked, without direction, to [same complex, shared input] AAK1, ACTR2, ACTR3, AP2A1, AP2A2, AP2B1, AP2M1, AP2S1, AREG, ARHGEF7, ARPC1A, ARPC2, ARPC3, ARPC4, ARPC5, BIN1, BTC, CDC42, CLTA, CLTB, CLTC, CLTCL1, CTTN, DAB1, DNAJC6, DNM2, EPGN, EPN1, EPN2, EPS15, EPS15L1, EREG, FCHO1, FCHO2, FNBP1, FNBP1L, GAK, GAPVD1, HBEGF, HGS, HIP1, HIP1R, HSPA8, ITSN1, NECAP1, OCRL, PACSIN2, PIK3C2A, RAB5A, RELN, REPS1, SGIP1, SH3GL2, SNX9, SPRY1, SPRY2, STAM, STAM2, SYNJ2, TGFA, TRIP10, VLDLR, WASL.
SH3KBP1 is functionally linked, without direction, to [same reaction] DNM1.